RGS14
Type: protein
Organism: Homo sapiens
Identifier: O43566
Protein name: Regulator of G protein signaling 14

Curated causal relations that act on it:
PRKACA (cAMP-dependent protein kinase catalytic subunit alpha) up-regulates the activity of RGS14 by phosphorylation at Ser260 (NAALRREsQGSLNSS), Thr495 (SATGKRQtCDIEGLV).
  Evidence (PMID 12534294; in vitro): RGS14 is phosphorylated in vitro at Ser258 and Thr494 by PKA. cAMP-induced phosphorylation as an important modulator of RGS14 function since phosphorylation could enhance RGS14 binding to Galpha(i)-GDP